EC 1.1.3.9: galactose oxidase (BRENDA) (part 3 of 5)
pH optimum in Hypomyces rosellus: 7 [Xu 2000]; 6.7 [Driscoll 1987, Kwiatkowski 1977]; 6-7 [Hamilton 1978]; 6.5-7.5 (maximum kcat/Km) [Humphreys 2009]; 6 (assay at) [Kempner 2010]
pH range in Hypomyces rosellus: 5-10.5 (tested range, decrease of kcat/Km by 2 orders of magnitude compared to maximum kcat/Km) [Humphreys 2009]
Temperature optimum in Hypomyces rosellus: 25 assay at [Ikemoto 2014]
pI in Hypomyces rosellus: about 12 [Ikemoto 2014]
pH stability in Hypomyces rosellus: 7 (half-life: 7.2 days at room temperature) [Whittaker 1998]; 5.5 (intracellular form: 30% decrease of activity in 1 h, extracellular form: 50% decrease of activity in 1 h) [Mendonca 1988]; 5.5 (slow inactivation below) [Hamilton 1978]; 8 (slow inactivation above) [Hamilton 1978]
Thermal stability in Hypomyces rosellus: 30 °C (pH 6.0-8.5, stable for 2 h) [Xu 2000]; 60 °C (intracellular form more stable than extracellular form, stability is directly proportional to carbohydrate content) [Mendonca 1988]
Stability in Hypomyces rosellus: resistant to chemical denaturation, low thermal stability [Xu 2000]; sensitive to inactivation by guanidium-HCl, recovery of activity upon dilution [Mendonca 1988]
Storage in Hypomyces rosellus: -17°C, stable for 6 months [Mendoca 1987]; -70°C, 1 year stable [Tressel 1982]; 4°C, 0.01 M phosphate buffer, pH 7.0, 0.1 mg/ml protein, 30% decrease of activity in 1 year [Hamilton 1978]
Crystal structure in Hypomyces rosellus: sitting drop vapour diffusion, native, recombinant and mutant enzymes [Baron 1994]; hanging drop vapor diffusion, 1.7 A resolution [Ito 1994]; ammonium sulfate precipitation, 1.7 A resolution [Ito 1991]; analysis of crystal structure, PDB ID 1GOF, of the processed (cofactor formed) Cu(II) site reveals the active site ligation. Residues His496, His581, cysteinylated-Tyr272, and an acetate ion form the four equatorial ligands. In the structure of Cu(II)-GO crystallized without acetate, PDB ID 1GOG, the fourth equatorial position is occupied by a weakly bound water. A second tyrosine, Tyr495, occupies an axial position with a Cu-O 2.62.7 A distance in these structures. Spectroscopical characterization of the geometric structure of the pre-processed Cu(I) active site using Cu K-edge X-ray absorption spectroscopy. Molecular modeling of the pre-processed Cu(I)-galactose oxidase active site and biogenesis reaction coordinate [Cowley 2016]
Cloning in Hypomyces rosellus: expression in Pichia pastoris [Whittaker 2001]; expression in Aspergillus oryzae, Fusarium venenatum [Xu 2000]; expression in Aspergillus nidulans [Baron 1994]; computational active-site models for galactose oxidase for the distinctive oxidation states (Cu2+ protein complex/radical), additional models including solvent molecules and second coordination sphere residues [Rokhsana 2008]
Purification in Hypomyces rosellus: recombinant enzyme [Whittaker 2001, Xu 2000, Baron 1994]; to homogeneity, 1step chromatography [Baron 1994]; to homogeneity, affinity chromatography [Kelleher 1988]; to homogeneity, intra- and extracellular forms, 1step chromatography [Mendoca 1987]; to homogeneity, chromatography techniques [Tressel 1982, Tressel 1980, Kosman 1974, Hamilton 1978]; covalently immobilized to chemically modified porous silica particles [Dahodwala 1976]; purification using immobilized biomimetic ligands or D(+)-galactosamine, two-step purification procedure using immobilized 1-amino-1-deoxy-beta-D-galactose [Mazitsos 2002]; the enzyme from commercial preparation is further purified by gel filtration [Kempner 2010]; the commercially availbale enzyme is further purified by gel filtration [Ikemoto 2014]
Application in Hypomyces rosellus: diagnostics (determination of galactose or lactose concentration in complex biological fluids by immobilized galactose oxidase) [Dahodwala 1976]; synthesis (combination of UDP-Glc(NAc) 4'-epimerase and galactose oxidase in a one-pot synthesis of biotinylated nucleotide sugars. The enzymatic epimerization of uridine 5-diphospho-alpha-D-glucose and uridine 5-diphospho-N-acetyl-alpha-D-glucosamine and the subsequent oxidation of uridine 5-diphospho-alpha-D-galactose and uridine 5-diphospho-N-acetyl-alpha-D-galactosamine are combined with chemical biotinylation with biotin-epsilon-amidocaproylhydrazide in a one-pot synthesis. A mixture (1.0:1.4) of the biotinylated nucleotide sugars uridine 5-diphospho-6-biotin-epsilon-amidocaproylhydrazino-alpha-D-galactose and uridine 5-diphospho-6-biotin-epsilon-amidocaproylhydrazino-alpha-D-glucose, is produced in a reaction started with uridine 5-diphospho-alpha-D-glucose. One product, uridine 5-diphospho-6-biotin-epsilon-amidocaproylhydrazino-N-acetyl-alpha-D-galactosamine is formed when the reaction is initiated with uridine 5-diphospho-N-acetyl-alpha-D-glucosamine) [Namdjou 2007]; biotechnology (technology: creating hybrid-system by immobilization of GOase on gold electrode, technology enables creation of biosensors and biofuel cells and studying electrochemically the catalytic mechanism of reactions for which free radicals and electron-transfer reactions are involved) [Abad 2009]; analysis (galactose oxidase is an important component in electrochemical biosensors of galactose that are used for various biotechnology applications) [Cowley 2016]; analysis (a photoelectrochemical biosensor for quantitative detection of galactose is obtained immobilizing galactose oxidase on TiO2 nanorod arrays modified F-doped tin oxide (FTO) electrode. The direct electron transfer to galactose oxidase is achieved. The generated photocurrent of the stable platform is significantly enhanced after the addition of galactose in solution and the photocurrent intensity shows linear relationship with the galactose concentration. CaCl2, uric acid and ascorbic acid have no interference with the detection of galactose. The sensor can be reused and applied to measure the concentration of galactose in lactose-free milk) [Yin 2020]
Names used in Hypomyces rosellus: GOase [Xu 2000, Abad 2009]; GO [Rokhsana 2006]; galactose oxidase [Abad 2009, Humphreys 2009, Rokhsana 2008]; GAOX [Humphreys 2009, Ikemoto 2014]
pH Optimum in Hypomyces rosellus: 7 assay at [Ikemoto 2014]

Protein in Fusarium sp.: studied in [Branchaud 2002, Escalettes 2008, Parikka 2009, Parikka 2010, Rannes 2011, Toftgaard Pedersen 2015]; expression in Pichia pastoris [Wilkinson 2004]
Reaction and mechanism in Fusarium sp.: D-galactose + O2 = D-galacto-hexodialdose + H2O2 (mechanism) [Branchaud 2002]; D-galactose + O2 = D-galacto-hexodialdose + H2O2 (the catalytic mechanism of enzyme GOase can be described by the ping-pong bi bi mechanism, where the alcohol substrate is oxidized in one catalytic halfreaction followed by reoxidation of the enzyme by reduction of oxygen to hydrogen peroxide in a second half-reaction) [Toftgaard Pedersen 2015]
Natural substrates and products in Fusarium sp.: D-galactose + O2 -> D-galacto-hexodialdose + H2O2 [Rannes 2011]; the enzyme naturally catalyzes the oxidation of the C6 hydroxyl group of D-galactose to the corresponding aldehyde, while simultaneously reducing molecular oxygen to hydrogen peroxide [Toftgaard Pedersen 2015]
Substrates and products in Fusarium sp.: 1-methyl-alpha-D-galactopyranoside + O2 -> 1-O-methyl-alpha-D-galacto-hexodialdose + H2O2 [Wilkinson 2004]; D-galactose + O2 -> D-galacto-hexodialdose + H2O2 [Wilkinson 2004, Escalettes 2008]; guar + O2 -> ? + H2O2 [Wilkinson 2004]; 3-fluoro-1-phenylethanol + O2 -> ? [Escalettes 2008]; methyl alpha-D-galactopyranoside + O2 -> methyl alpha-D-galacto-hexodialdo-1,5-pyranoside + H2O2 (investigation of the optimal reaction conditions (reaction medium, temperature, concentration and combinations of galactose oxidase, catalase, and horseradish peroxidase are used as variables) to degrade methyl alpha-D-galactopyranoside to alpha-D-galacto-hexodialdo-1,5-pyranoside and thereby reduce byproduct formation. Optimal combination of the 3 enzymes gives methyl alpha-D-galacto-hexodialdo-1,5-pyranoside in approximately 90% yield) [Parikka 2009]; methyl alpha-D-galactopyranoside + O2 -> methyl alpha-D-galacto-hexodialdose + H2O2 [Parikka 2010, Rannes 2011]; the enzyme is highly selective for galactose and talose but will not oxidize other sugars commonly found on glycoproteins. It oxidizes galactose residues as either monosaccharides or glycoconjugates that contain galactose at the nonreducing end, GC-MS analysis, overview [Rannes 2011]; talose + O2 -> ? + H2O2 [Rannes 2011]; benzyl alcohol + O2 -> ? + H2O2 [Toftgaard Pedersen 2015]; galactose oxidase catalyzes oxidation of primary and secondary alcohols to their corresponding aldehydes and ketones, respectively. For this purpose, GOase requires a number of additives to sustain its catalytic function, such as the enzyme catalase for degradation of the byproduct hydrogen peroxide as well as single-electron oxidants to reactivate the enzyme upon loss of the amino acid radical in its active site. The substrate specificity of wild-type GOase is rather restricted, it accepts galactose-containing polysaccharides and also some primary alcohols such as dihydroxyacetone and benzyl alcohol [Toftgaard Pedersen 2015]
Metals and ions in Fusarium sp.: Cu2+ (required, copper enzyme. The active site of the enzyme contains a tyrosine residue and a copper atom, and in the active form of galactose oxidase the tyrosine is in the radical form and the copper atom at oxidation state +2) [Parikka 2010]; Cu2+ (required, copper enzyme) [Rannes 2011]; Cu2+ (a copper-dependent enzyme) [Toftgaard Pedersen 2015]
Activators (+) in Fusarium sp.: the inactive form ofGO can be oxidized to the active radical by peroxidases [Parikka 2010]; K3[Fe(CN)6] (the inactive form of GOase can be reactivated by further reduction to form the active copper(I) complex or reformation of the radical by single-electron oxidation. In practice, only reoxidation, and not further reduction, of the inactive state is performed to ensure a fully active enzyme, typically using mild chemical oxidants such as potassium ferricyanide) [Toftgaard Pedersen 2015]; protein based single-electron oxidants such as peroxidases can regenerate the active radical center of the enzyme [Toftgaard Pedersen 2015]; the concentration and type of buffer is essential for the activity of GOase, which is significantly more active in sodium phosphate buffer than in other buffers investigated [Toftgaard Pedersen 2015]; phosphate [Toftgaard Pedersen 2015]
Inhibitors (-) in Fusarium sp.: trans-(2)-phenylcyclopropylcarbinol (mechanism-based inactivator) [Branchaud 2002]
Ki in Fusarium sp.: 5.6 mM for trans-(2)-phenylcyclopropylcarbinol [Branchaud 2002]
KM in Fusarium sp.: 15 mM for D-galactose (mutant C383S, pH 7.0, 25°C) [Wilkinson 2004]; 16 mM for 1-methyl-alpha-D-galactopyranoside (mutant C383S, pH 7.0, 25°C) [Wilkinson 2004]; 16 mM for D-galactose (mutant C383S/V494A, pH 7.0, 25°C) [Wilkinson 2004]; 17 mM for 1-methyl-alpha-D-galactopyranoside (mutant C383S/V494A, pH 7.0, 25°C) [Wilkinson 2004]; 17 mM for D-galactose (mutant C383S/Y436A, pH 7.0, 25°C) [Wilkinson 2004]; 17 mM for 1-methyl-alpha-D-galactopyranoside (mutant C383S/Y436H, pH 7.0, 25°C) [Wilkinson 2004]; 18 mM for 1-methyl-alpha-D-galactopyranoside (mutant C383S/Y436H/V494A, pH 7.0, 25°C) [Wilkinson 2004]; 19 mM for D-galactose (mutant C383S/Y436H/V494A, pH 7.0, 25°C) [Wilkinson 2004]; 22 mM for D-galactose (mutant C383S/Y436H, pH 7.0, 25°C) [Wilkinson 2004]; 25 mM for 1-methyl-alpha-D-galactopyranoside (mutant C383S/Y436A, pH 7.0, 25°C) [Wilkinson 2004]; 30 mM for D-galactose (mutant Y436A/V494A, pH 7.0, 25°C) [Wilkinson 2004]; 45 mM for 1-methyl-alpha-D-galactopyranoside (mutant Y436H/v494A, pH 7.0, 25°C) [Wilkinson 2004]; 46 mM for 1-methyl-alpha-D-galactopyranoside (mutant V494A, pH 7.0, 25°C) [Wilkinson 2004]; 46 mM for 1-methyl-alpha-D-galactopyranoside (mutant Y436A, pH 7.0, 25°C) [Wilkinson 2004]; 46 mM for 1-methyl-alpha-D-galactopyranoside (mutant Y436A/V494A, pH 7.0, 25°C) [Wilkinson 2004]; 47 mM for 1-methyl-alpha-D-galactopyranoside (mutant C383A, pH 7.0, 25°C) [Wilkinson 2004]; 53 mM for D-galactose (mutant V494A, pH 7.0, 25°C) [Wilkinson 2004]; 53 mM for D-galactose (mutant Y436H, pH 7.0, 25°C) [Wilkinson 2004]; 55 mM for 1-methyl-alpha-D-galactopyranoside (mutant Y436H, pH 7.0, 25°C) [Wilkinson 2004]; 56 mM for 1-methyl-alpha-D-galactopyranoside (wild type, pH 7.0, 25°C) [Wilkinson 2004]; 61 mM for D-galactose (mutant Y436A, pH 7.0, 25°C) [Wilkinson 2004]; 62 mM for D-galactose (mutant C383A, pH 7.0, 25°C) [Wilkinson 2004]; 68 mM for D-galactose (mutant Y436H/v494A, pH 7.0, 25°C) [Wilkinson 2004]; 68 mM for D-galactose (wild type, pH 7.0, 25°C) [Wilkinson 2004]
kcat in Fusarium sp.: 13.7 s-1 for guar (mutant C383A, pH 7.0, 25°C) [Wilkinson 2004]; 26.3 s-1 for guar (mutant Y436A, pH 7.0, 25°C) [Wilkinson 2004]; 26.3 s-1 for guar (mutant Y436H/v494A, pH 7.0, 25°C) [Wilkinson 2004]; 29.7 s-1 for guar (mutant Y436A/V494A, pH 7.0, 25°C) [Wilkinson 2004]; 30.4 s-1 for guar (mutant Y436H, pH 7.0, 25°C) [Wilkinson 2004]; 32 s-1 for guar (mutant V494A, pH 7.0, 25°C) [Wilkinson 2004]; 37.7 s-1 for guar (mutant C383S/Y436H, pH 7.0, 25°C) [Wilkinson 2004]; 41.1 s-1 for guar (mutant C383S, pH 7.0, 25°C) [Wilkinson 2004]; 41.1 s-1 for guar (mutant C383S/Y436A, pH 7.0, 25°C) [Wilkinson 2004]; 42.8 s-1 for guar (wild type, pH 7.0, 25°C) [Wilkinson 2004]; 44.5 s-1 for guar (mutant C383S/Y436H/V494A, pH 7.0, 25°C) [Wilkinson 2004]; 58 s-1 for guar (mutant C383S/V494A, pH 7.0, 25°C) [Wilkinson 2004]; 457 s-1 for 1-methyl-alpha-D-galactopyranoside (mutant C383A, pH 7.0, 25°C) [Wilkinson 2004]; 639 s-1 for D-galactose (mutant C383A, pH 7.0, 25°C) [Wilkinson 2004]; 756 s-1 for D-galactose (mutant Y436H, pH 7.0, 25°C) [Wilkinson 2004]; 811 s-1 for 1-methyl-alpha-D-galactopyranoside (mutant C383S/Y436A, pH 7.0, 25°C) [Wilkinson 2004]; 834 s-1 for D-galactose (mutant C383S, pH 7.0, 25°C) [Wilkinson 2004]; 839 s-1 for 1-methyl-alpha-D-galactopyranoside (mutant C383S, pH 7.0, 25°C) [Wilkinson 2004]; 851 s-1 for 1-methyl-alpha-D-galactopyranoside (mutant Y436H/v494A, pH 7.0, 25°C) [Wilkinson 2004]; 915 s-1 for D-galactose (mutant C383S/V494A, pH 7.0, 25°C) [Wilkinson 2004]; 995 s-1 for 1-methyl-alpha-D-galactopyranoside (wild type, pH 7.0, 25°C) [Wilkinson 2004]; 1039 s-1 for 1-methyl-alpha-D-galactopyranoside (mutant Y436A, pH 7.0, 25°C) [Wilkinson 2004]; 1067 s-1 for 1-methyl-alpha-D-galactopyranoside (mutant C383S/Y436H/V494A, pH 7.0, 25°C) [Wilkinson 2004]; 1090 s-1 for D-galactose (wild type, pH 7.0, 25°C) [Wilkinson 2004]; 1091 s-1 for 1-methyl-alpha-D-galactopyranoside (mutant C383S/Y436H, pH 7.0, 25°C) [Wilkinson 2004]; 1100 s-1 for D-galactose (mutant Y436A, pH 7.0, 25°C) [Wilkinson 2004]; 1119 s-1 for D-galactose (mutant V494A, pH 7.0, 25°C) [Wilkinson 2004]; 1181 s-1 for D-galactose (mutant Y436H/v494A, pH 7.0, 25°C) [Wilkinson 2004]; 1266 s-1 for D-galactose (mutant C383S/Y436A, pH 7.0, 25°C) [Wilkinson 2004]; 1267 s-1 for 1-methyl-alpha-D-galactopyranoside (mutant Y436H, pH 7.0, 25°C) [Wilkinson 2004]; 1301 s-1 for D-galactose (mutant C383S/Y436H/V494A, pH 7.0, 25°C) [Wilkinson 2004]; 1398 s-1 for D-galactose (mutant Y436A/V494A, pH 7.0, 25°C) [Wilkinson 2004]
kcat in Fusarium sp.: 1444 s-1 for 1-methyl-alpha-D-galactopyranoside (mutant V494A, pH 7.0, 25°C) [Wilkinson 2004]; 1495 s-1 for 1-methyl-alpha-D-galactopyranoside (mutant C383S/V494A, pH 7.0, 25°C) [Wilkinson 2004]; 1548 s-1 for 1-methyl-alpha-D-galactopyranoside (mutant Y436A/V494A, pH 7.0, 25°C) [Wilkinson 2004]; 1871 s-1 for D-galactose (mutant C383S/Y436H, pH 7.0, 25°C) [Wilkinson 2004]
Localisation in Fusarium sp.: extracellular [Toftgaard Pedersen 2015]
Source tissue in Fusarium sp.: commercial preparation [Parikka 2010]; commercial preparation (mutant M3-5) [Toftgaard Pedersen 2015]
Variants in Fusarium sp.: C383/Y436H (decrease in Km-value, increase in kcat-value) [Wilkinson 2004]; C383A (slight decrease in Km-value, decrease in kcat-value) [Wilkinson 2004]; C383H/V494A (decrease in Km-value, decrease in kcat-value) [Wilkinson 2004]; C383S (decrease in Km-value) [Wilkinson 2004]; C383S/Y436A (decrease in Km-value, decrease in kcat-value of 1-methyl-alpha-D-galactose, increase in kcat-value of D-galactose) [Wilkinson 2004]; C383S/Y436H/V494A (decrease in Km-value, increase in kcat-value) [Wilkinson 2004]; V494A (slight decrease in Km-value, increase in kcat-value) [Wilkinson 2004]; Y436A (Km- and kcat-values similar to wild type) [Wilkinson 2004]; Y436A/V494A (decrease in Km-value, increase in kcat-value) [Wilkinson 2004]; Y436H (slight decrease in Km-value, decrease in kcat-value) [Wilkinson 2004]; Y436H/V494A (slight decrease in kcat-value of 1-methyl-alpha-D-galactose, slight increase in kcat-value of D-galactose) [Wilkinson 2004]; identification of variants of GOase that possess good activity towards a range of secondary alcohols based upon the 1-phenylethanol template and high enantioselectivity in the kinetic resolution of (+/-)-3-fluoro-1-phenylethanol [Escalettes 2008]; glycoprotein labeling using engineered variants of galactose oxidase obtained by directed evolution, overview. The methodology can also be applied to the labeling of cells. Pichia pastoris cells, which express mannosylated glycoproteins on their surface [Rannes 2011]; P463I (random mutagenesis, the mutant shows altered substrate specificity with several substrates compared to the wild-type enzyme) [Rannes 2011]; P463V (random mutagenesis, the mutant shows altered substrate specificity with several substrates compared to the wild-type enzyme) [Rannes 2011]; R330K (the mutant shows increased activity with D-fructose compared to the wild-type enzyme) [Rannes 2011]; R330K/W290F/Q406E/Y405F (the mutant shows 136fold increased activity with D-fructose, and increased activity with mannose and N-acetylglucosamine compared to the wild-type enzyme) [Rannes 2011]; S10P/M70 V/P136/G195E/V494A/N535D (random mutagenesis, the enzyme mutant shows improved levels of recombinant expression of a more active and stable enzyme in Escherichia coli without any change in substrate range compared to the wild-type enzyme) [Rannes 2011]; W290F/R330K/Q406T (random mutagenesis, the mutant shows improved activity toward Glc compared to the wild-type enzyme) [Rannes 2011]; Y405F/Q406E (random mutagenesis, the mutant shows altered substrate specificity with several substrates compared to the wild-type enzyme) [Rannes 2011]
Variants in Fusarium sp.: Y405F/Q406Y (random mutagenesis, the mutant shows altered substrate specificity with several substrates compared to the wild-type enzyme) [Rannes 2011]; W290H (the mutant is highly activates by phosphate) [Toftgaard Pedersen 2015]
Subunits in Fusarium sp.: x * 68527, electr0spray mass spectrometry [Wilkinson 2004]; monomer (1 * 65000, SDS-PAGE) [Parikka 2010]
Molecular weight in Fusarium sp.: 68527 Da (x * 68527, electr0spray mass spectrometry) [Wilkinson 2004]; 65000 Da (1 * 65000, SDS-PAGE) [Parikka 2010]
pH optimum in Fusarium sp.: 7 (assay at) [Rannes 2011]; 7-8 [Toftgaard Pedersen 2015]
Temperature optimum in Fusarium sp.: 30 °C (assay at) [Rannes 2011]; 22 °C (assay at room temperature) [Toftgaard Pedersen 2015]
Thermal stability in Fusarium sp.: 25 °C (the enzyme is completely stable for 120 h in buffer with stirring at 25°C, and the activity even increases 30% if the enzyme solution is also aerated in a similar experiment) [Toftgaard Pedersen 2015]
Storage in Fusarium sp.: the enzyme is completely stable for 120 h in buffer with stirring at 25°C, and the activity even increases 30% if the enzyme solution is also aerated in a similar experiment [Toftgaard Pedersen 2015]
Crystal structure in Fusarium sp.: mutant C383S [Wilkinson 2004]
Cloning in Fusarium sp.: recombinant expression of galactose oxidase in Pichia pastoris [Parikka 2009]
Purification in Fusarium sp.: purification of commercially available GOase mutant M3-5 [Toftgaard Pedersen 2015]
Application in Fusarium sp.: synthesis (galactose oxidase is used as a catalyst to oxidize selectively the C-6 hydroxyls of terminal galactose to carbonyl groups, e.g. polysaccharides studied included spruce galactoglucomannan, guar galactomannan, larch arabinogalactan, corn fiber arabinoxylan, and tamarind seed xyloglucan, with terminal galactose. A multienzyme system is used, with catalase and horseradish peroxidase to enhance the action of galactose oxidase, GC-MS analysis, overview) [Parikka 2010]; molecular biology (glycoprotein labeling using engineered variants of galactose oxidase, overview) [Rannes 2011]; synthesis (galactose oxidase is a promising biocatalyst for the oxidation of primary and secondary alcohols to their corresponding aldehydes and ketones, respectively. For this purpose, GOase requires a number of additives to sustain its catalytic function, such as the enzyme catalase for degradation of the byproduct hydrogen peroxide as well as single-electron oxidants to reactivate the enzyme upon loss of the amino acid radical in its active site. GOase can be used to modify naturally occurring polysaccharides with terminal galactose moieties (or other saccharides through GOase mutants) by oxidizing the C6 hydroxyl groups and enabling further chemical or enzymatic modifications of the aldehyde such as amination. And GOase can be applied in the synthesis of a range of industrially relevant compounds containing ketones and aldehydes, such as diformylfuran obtained by selective oxidation of 5-hydroxymethylfurfural. GOase mutants able to enantioselectively oxidize secondary alcohols enable the use of the enzyme for kinetic resolution of racemic mixtures of secondary alcohols) [Toftgaard Pedersen 2015]
Names used in Fusarium sp.: GOase [Escalettes 2008, Rannes 2011, Toftgaard Pedersen 2015]; galactose oxidase [Parikka 2009]

Protein in Polyporus circinatus: studied in [Masserini 1982, Cleveland 1974, Hamilton 1978, Yip 1968, Amaral 1966, Avigad 1962]
Natural substrates and products in Polyporus circinatus: ganglioside + O2 -> ? + H2O2 (gangliosides from bovine brain as free molecules and micellar or vesicular dispersions) [Masserini 1982]; D-galactosylpyranoside + O2 -> D-galacto-hexodialdose + H2O2 (shows also superoxide dismutase activity) [Cleveland 1974]; D-galactosylpyranoside + O2 -> D-galacto-hexodialdose + H2O2 [Hamilton 1978, Yip 1968, Amaral 1966, Avigad 1962]; 2-deoxy-D-galactose + O2 -> 2-deoxy-D-galacto-hexodialdose + H2O2 [Yip 1968, Amaral 1966, Avigad 1962]; D-galactosamine + O2 -> ? + H2O2 [Yip 1968, Amaral 1966, Avigad 1962]; ganglioside + O2 -> ? + H2O2 (bovine brain gangliosides in 70% n-propanol, in aqueous solution not a substrate) [Yip 1968]; N-acetyl-D-galactosamine + O2 -> ? + H2O2 [Yip 1968, Amaral 1966, Avigad 1962]; alpha-D-talose + O2 -> alpha-D-talo-hexodialdose + H2O2 [Amaral 1966]; guaran + O2 -> ? + H2O2 [Amaral 1966]; melibiose + O2 -> ? + H2O2 [Amaral 1966, Avigad 1962]; raffinose + O2 -> ? + H2O2 [Amaral 1966]; stachyose + O2 -> ? + H2O2 [Amaral 1966]; beta-D-galactopyranosyl-(1-6)-beta-D-galactopyranosyl-(1-4)-D-glucose + O2 -> ? + H2O2 [Avigad 1962]; beta-D-galactosyl-(1-6)-beta-D-galactopyranoside + O2 -> ? + H2O2 [Avigad 1962]; guaran + O2 -> ? + H2O2 (highly active) [Avigad 1962]; planteose + O2 -> ? + H2O2 [Avigad 1962]; raffinose + O2 -> ? + H2O2 (more rapidly oxidized than D-galactose) [Avigad 1962]; stachyose + O2 -> ? + H2O2 (best substrate tested) [Avigad 1962]
Substrates and products in Polyporus circinatus: 1-O-methyl-alpha-D-galactosylpyranoside + O2 -> 1-O-methyl-alpha-D-galacto-hexodialdose + H2O2 [Hamilton 1978, Amaral 1966, Avigad 1962]; 1-O-methyl-beta-D-galactosylpyranoside + O2 -> 1-O-methyl-beta-D-galacto-hexodialdose + H2O2 (highly active) [Amaral 1966, Avigad 1962]; beta-thiogalactoside + O2 -> beta-thiogalacto-hexodialdose + H2O2 (more rapidly oxidized than beta-D-galactose) [Amaral 1966]; 1,5-anhydrogalactitol + O2 -> ? + H2O2 [Avigad 1962]; 2-glycerol-alpha-D-galactosylpyranoside + O2 -> 2-glycerol-alpha-D-galactosyl-hexodialdose + H2O2 (low activity) [Avigad 1962]; beta-thiodigalactoside + O2 -> ? + H2O2 [Avigad 1962]; galactose 1-phosphate + O2 -> ? + H2O2 (very low activity) [Avigad 1962]; isopropyl-beta-D-thiogalactosylpyranoside + O2 -> isopropyl-beta-D-thiogalactosyl-hexodialdose + H2O2 (43% of the activity compared to D-galactose) [Avigad 1962]; lactose + O2 -> ? + H2O2 (very low activity) [Avigad 1962]; melibiitol + O2 -> ? + H2O2 [Avigad 1962]; melibionic acid + O2 -> ? + H2O2 (low activity) [Avigad 1962]; methyl beta-D-thiogalactosylpyranoside + O2 -> methyl beta-D-thiogalacto-hexodialdose + H2O2 [Avigad 1962]; o-nitrophenyl beta-D-galactoside + O2 -> 1-O-(o-nitrophenyl)-alpha-D-galactohexodialdose + H2O2 (low activity) [Avigad 1962]
Metals and ions in Polyporus circinatus: Cu2+ [Cleveland 1974]; Cu2+ (1 atom copper per mol enzyme) [Amaral 1966]
Inhibitors (-) in Polyporus circinatus: 2-deoxy-D-galactose (competitive inhibition) [Yip 1968]; D-galactosamine (competitive inhibition) [Yip 1968]; diethyldithiocarbamate [Yip 1968]; ganglioside (bovine brain and Tay-Sachs disease gangliosides: competitive inhibition) [Yip 1968]; N-acetylgalactosamine (competitive inhibition) [Yip 1968]; 2-mercaptoethanol [Amaral 1966]; CN- (inhibition at 0.1 mM) [Amaral 1966]; diethyldithiocarbamate (inhibition at 0.1 mM) [Amaral 1966]
Ki in Polyporus circinatus: 0.002 mM for ganglioside (gangliosides in aqueous solution from Tay Sachs disease, competitive non-substrate inhibition) [Yip 1968]; 0.004 mM for ganglioside (bovine brain gangliosides in aqueous solution, competitive non-substrate inhibition) [Yip 1968]; 0.047 mM for N-acetylgalactosamine [Yip 1968]; 0.073 mM for D-galactosamine [Yip 1968]; 0.12 mM for ganglioside (bovine brain gangliosides in 70% n-propanol, competitive substrate inhibition) [Yip 1968]; 0.3 mM for 2-deoxy-D-galactose [Yip 1968]
Localisation in Polyporus circinatus: extracellular [Cleveland 1974, Hamilton 1978, Amaral 1966, Avigad 1962]
Source tissue in Polyporus circinatus: mycelium [Cleveland 1974, Hamilton 1978, Yip 1968, Amaral 1966, Avigad 1962]
Molecular weight in Polyporus circinatus: 42100 Da (high speed membrane osmometer) [Yip 1968]; 42400 Da (sedimentation equilibrium centrifugation) [Amaral 1966]
Stability in Polyporus circinatus: stable at room temperature, sensitive to H2O2 [Amaral 1966]
Purification in Polyporus circinatus: to homogeneity, 1step chromoatography [Cleveland 1974, Amaral 1966, Avigad 1962]

References:
[Whittaker 2001] Whittaker, M.M.; Whittaker, J.W. Catalytic reaction profile for alcohol oxidation by galactose oxidase (2001), Biochemistry, 40, 7140-7148.
[Xu 2000] Xu, F.; Golightly, E.J.; Schneider, P.; Berka, R.M.; Brown, K.M.; Johnstone, J.A.; Baker, D.H.; Fuglsang, C.C.; Brown, S.H.; Svendsen, A.; Klotz, A.V. Expression and characterization of a recombinant Fusarium spp. galactose oxidase (2000), Appl. Biochem. Biotechnol., 88, 2332.
[Whittaker 1998] Whittaker, M.M.; Ballou, D.P.; Whittaker, J.W. Kinetic isotope effects as probes of the mechanism of galactose oxidase (1998), Biochemistry, 37, 8426-8436.
[Baron 1994] Baron, A.J.; Stevens, C.; Wilmot, C.; Seneviratne, K.D.; Blakeley, V.; Dooley, D.M.; Phillips, S.E.V.; Knowles, P.F.; McPherson, M.J. Structure and mechanism of galactose oxidase. The free radical site (1994), J. Biol. Chem., 269, 25095-25105.
[Ito 1994] Ito, N.; Phillips, S.E.V.; Ydav, K.D.S.; Knowles, P.F. Crystal structure of a free radical enzyme, galactose oxidase (1994), J. Mol. Biol., 238, 794-814.
[Ito 1991] Ito, N.; Phillips, S.E.V.; Stevens, C.; Ogel, Z.B.; McPherson, M.J.; Keen, J.N.; Yadav, K.D.S.; Knowles, P.F. Novel thioether bond revealed by a 1.7 A crystal structure of galactose oxidase (1991), Nature, 350, 87-90.
[Mendonca 1988] Mendonca, M.H.; Zancan, G.T. Role of carbohydrate content on the properties of galactose oxidase from Dactylium dendroides (1988), Arch. Biochem. Biophys., 266, 427-434.
[Kelleher 1988] Kelleher, F.M.; Dubbs, S.B.; Bhavanandan, V.P. Purification of galactose oxidase from Dactylium dendroides by affinity chromatography on melibiose-polyacrylamide (1988), Arch. Biochem. Biophys., 263, 349-354.
[Driscoll 1987] Driscoll, J.J.; Kosman, D.J. Solvent and solvent proton dependent steps in the galactose oxidase reaction (1987), Biochemistry, 26, 3429-3436.
[Mendoca 1987] Mendoca, M.H.; Zancan, G.T. Purification and characterization of intracellular galactose oxidase from Dactylium dendroides (1987), Arch. Biochem. Biophys., 252, 507-514.
[Tressel 1982] Tressel, P.S.; Kosman, D.J. Galactose oxidase from Dactylium dendroides (1982), Methods Enzymol., 89, 163-171.
[Masserini 1982] Masserini, M.; Sonnino, S.; Ghidoni, R.; Chigorno, V.; Tettamanti, G. Galactose oxidase action on G(M1) ganglioside in micellar and vesicular dispersions (1982), Biochim. Biophys. Acta, 688, 333-340.
[Tressel 1980] Tressel, P.; Kosman, D.J. A simplified purification procedure for galactose oxidase (1980), Anal. Biochem., 105, 150-153.
[Kwiatkowski 1977] Kwiatkowski, L.D.; Siconolfi, L.; Weiner, R.E.; Giordano, R.S.; Bereman, R.D.; Ettinger, M.J.; Kosman, D.J. Histidine as an essential residue in the active site of the copper enzyme galactose oxidase (1977), Arch. Biochem. Biophys., 182, 712-722.
[Dahodwala 1976] Dahodwala, S.K.; Weibel, M.K.; Humphrey, A.E. Galactose oxidase: Applications of the covalently immobilized enzyme in a packed bed configuration (1976), Biotechnol. Bioeng., 18, 1679-1694.
[Kosman 1974] Kosman, D.J.; Ettinger, M.J.; Weiner, R.E.; Massaro, E.J. The molecular properties of the copper enzyme galactose oxidase (1974), Arch. Biochem. Biophys., 165, 456-467.
[Cleveland 1974] Cleveland, L.; Davis, L. Superoxide dismutase activity of galactose oxidase (1974), Biochim. Biophys. Acta, 341, 517-523.
[Hamilton 1978] Hamilton, G.A.; Adolf, P.K.; de Jersey, J.; DuBois, G.C.; Dyrkacz, G.R.; Libby, R.D. Trivalent copper, superoxide, and galactose oxidase (1978), J. Am. Chem. Soc., 100, 1899-1912.
[Yip 1968] Yip, M.C.M.; Dain, J.A. The inhibition of galactose oxidase (1968), Enzymologia, 35, 368-376.
[Amaral 1966] Amaral, D.; Kelly-Falcoz, F.; Horecker, B.L. Galactose oxidase of Polyporus circinatus (1966), Methods Enzymol., 9, 87-92.
[Avigad 1962] Avigad, G.; Amaral, D.; Asensio, C.; Horecker, B.L. The D-galactose oxidase of Polyporus circinatus (1962), J. Biol. Chem., 237, 2736-2743.
[Mazitsos 2002] Mazitsos, C.F.; Rigden, D.J.; Tsoungas, P.G.; Clonis, Y.D. Galactosyl-biomimetic dye-ligands for the purification of Dactylium dendroides galactose oxidase (2002), J. Chromatogr. A, 954, 137-150.
[Branchaud 2002] Branchaud, B.P.; Turner, B.E. Galactose oxidase: Probing radical mechanism with ultrafast radical probe (2002), Methods Enzymol., 354, 415-425.
[Wilkinson 2004] Wilkinson, D.; Akumanyi, N.; Hurtado-Guerrero, R.; Dawkes, H.; Knowles, P.F.; Phillips, S.E.; McPherson, M.J. Structural and kinetic studies of a series of mutants of galactose oxidase identified by directed evolution (2004), Protein Eng. Des. Sel., 17, 141-148.
[Rokhsana 2006] Rokhsana, D.; Dooley, D.M.; Szilagyi, R.K. Structure of the oxidized active site of galactose oxidase from realistic in silico models (2006), J. Am. Chem. Soc., 128, 15550-15551.
[Namdjou 2007] Namdjou, D.; Sauerzapfe, B.; Schmiedel, J.; Draeger, G.; Bernatchez, S.; Wakarchuk, W.W.; Elling, L. Combination of UDP-Glc(NAc) 4'-epimerase and galactose oxidase in a one-pot synthesis of biotinylated nucleotide sugars (2007), Adv. Synth. Catal., 349, 314-318.
[Escalettes 2008] Escalettes, F.; Turner, N.J. Directed evolution of galactose oxidase: generation of enantioselective secondary alcohol oxidases (2008), Chembiochem, 9, 857-860.
[Parikka 2009] Parikka, K.; Tenkanen, M. Oxidation of methyl alpha-D-galactopyranoside by galactose oxidase: products formed and optimization of reaction conditions for production of aldehyde (2009), Carbohydr. Res., 344, 14-20.
[Abad 2009] Abad, J.M.; Gass, M.; Bleloch, A.; Schiffrin, D.J. Direct electron transfer to a metalloenzyme redox center coordinated to a monolayer-protected cluster (2009), J. Am. Chem. Soc., 131, 10229-10236.
[Humphreys 2009] Humphreys, K.J.; Mirica, L.M.; Wang, Y.; Klinman, J.P. Galactose oxidase as a model for reactivity at a copper superoxide center (2009), J. Am. Chem. Soc., 131, 4657-4663.
[Rokhsana 2008] Rokhsana, D.; Dooley, D.; Szilagyi, R. Systematic development of computational models for the catalytic site in galactose oxidase: Impact of outer-sphere residues on the geometric and electronic structures (2008), J. Biol. Inorg. Chem., 13, 371-383.
[Parikka 2010] Parikka, K.; Leppänen, A.; Pitkänen, L.; Reunanen, M.; Willför, S.; Tenkanen, M. Oxidation of polysaccharides by galactose oxidase (2010), J. Agric. Food Chem., 58, 262-271.
[Rannes 2011] Rannes, J.B.; Ioannou, A.; Willies, S.C.; Grogan, G.; Behrens, C.; Flitsch, S.L.; Turner, N.J. Glycoprotein labeling using engineered variants of galactose oxidase obtained by directed evolution (2011), J. Am. Chem. Soc., 133, 8436-8439.
[Kempner 2010] Kempner, E.; Whittaker, J.; Miller, J. Radiation inactivation of galactose oxidase, a monomeric enzyme with a stable free radical (2010), Protein Sci., 19, 236-241.
[Cowley 2016] Cowley, R.E.; Cirera, J.; Qayyum, M.F.; Rokhsana, D.; Hedman, B.; Hodgson, K.O.; Dooley, D.M.; Solomon, E.I. Structure of the reduced copper active site in preprocessed galactose oxidase ligand tuning for one-electron O2 activation in cofactor biogenesis (2016), J. Am. Chem. Soc., 138, 13219-13229 .
[Toftgaard Pedersen 2015] Toftgaard Pedersen, A.; Birmingham, W.; Rehn, G.; Charnock, S.; Turner, N.; Woodley, J. Process requirements of galactose oxidase catalyzed oxidation of alcohols (2015), Org. Process Res. Dev., 19, 1580-1589 .
[Ikemoto 2014] Ikemoto, H.; Mossin, S.; Ulstrup, J.; Chi, Q. Probing structural and catalytic characteristics of galactose oxidase confined in nanoscale chemical environments (2014), RSC Adv., 4, 21939-21950 .
[Yin 2020] Yin, Z.; Zhi, J. A photoelectrochemical biosensor based on the direct electron transfer to galactose oxidase (2020), J. Photochem. Photobiol. A, 397, 112560 .